RHEA:87171: (2R)-3-phospho-glyceroyl phosphate + H2O = (2R)-3-phosphoglycerate + phosphate + H(+)

Left side:
- (2R)-3-phospho-glyceroyl phosphate [3-phosphonato-D-glyceroyl phosphate(4−)]: CHEBI:57604; formula C3H4O10P2, charge -4; SMILES O=C(OP(=O)([O-])[O-])[C@H](O)COP(=O)([O-])[O-]
- H2O [water]: CHEBI:15377; formula H2O, charge 0; SMILES O
Right side:
- (2R)-3-phosphoglycerate [3-phosphonato-D-glycerate(3−)]: CHEBI:58272; formula C3H4O7P, charge -3; SMILES O=C([O-])[C@H](O)COP(=O)([O-])[O-]
- phosphate [hydrogenphosphate]: CHEBI:43474; formula HO4P, charge -2; SMILES O=P([O-])([O-])O
- H(+) [hydron]: CHEBI:15378; formula H, charge 1; SMILES [H+]
Reaction SMILES (left to right): O=C(OP(=O)([O-])[O-])[C@H](O)COP(=O)([O-])[O-].[H]O[H]>>O=C([O-])[C@H](O)COP(=O)([O-])[O-].O=P([O-])([O-])O.[H+]
Status: approved, chemically balanced.
Cross-references: KEGG R01515
Specific form of: an acyl phosphate + H2O = a carboxylate + phosphate + H(+) (RHEA:14965)

Literature: PMID:4305161, PMID:4344156, PMID:4294863
